Ligand: zegocractin
Type: synthetic organic

Targets:
Orai1 [ORAI1] (channel blocker, selective; pIC50 6.9; human; PMID 33939666)
Orai2 [ORAI2] (channel blocker, inhibition; pIC50 6.1; human)